inositol phosphorylceramide mannosyltransferase
EC 2.4.1.370
Class: Transferases > Glycosyltransferases > Hexosyltransferases
Systematic name: GDP-alpha-D-mannose:(4R)-4-hydroxy-N-[(2R)-2-hydroxy-very-long-chain-acyl]-1-O-[(1D-myo-inositol-1-O-yl)hydroxyphosphoryl]sphinganine mannosyltransferase (configuration-retaining)
Also called: SUR1 (gene name); CSH1 (gene name)

Reaction:
  GDP-alpha-D-mannose + a (4R)-4-hydroxy-N-[(2R)-2-hydroxy-very-long-chain-acyl]-1-O-[(1D-myo-inositol-1-O-yl)hydroxyphosphoryl]sphinganine = a (4R)-4-hydroxy-N-[(2R)-2-hydroxy-very-long-chain-acyl]-1-O-{[6-O-(alpha-D-mannosyl)-1D-myo-inositol-1-O-yl]hydroxyphosphoryl}sphinganine + GDP

Reactions in KEGG:
  GDP-mannose + Very-long-chain inositol phospho-(2'R)-2'-hydroxyphytoceramide <=> Very-long-chain mannosylinositol phospho-(2'R)-2'-hydroxyphytoceramide + GDP (R12472)

Substrates:
  GDP-alpha-D-mannose; (4R)-4-hydroxy-N-[(2R)-2-hydroxy-very-long-chain-acyl]-1-O-[(1D-myo-inositol-1-O-yl)hydroxyphosphoryl]sphinganine

Products:
  (4R)-4-hydroxy-N-[(2R)-2-hydroxy-very-long-chain-acyl]-1-O-{[6-O-(alpha-D-mannosyl)-1D-myo-inositol-1-O-yl]hydroxyphosphoryl}sphinganine; GDP

Comment:
  The simplest complex sphingolipid of yeast, inositol-phospho-alpha-hydroxyphytoceramide (IPC), is usually mannosylated to yield mannosyl-inositol-phospho-alpha hydroxyphytoceramide (MIPC). The enzyme is located in the Golgi apparatus, and utilizes GDP-mannose as the mannosyl group donor. It consists of a catalytic subunit (SUR1 or CSH1) and a regulatory subunit (CSG2).

Orthologs:
  inositol phosphorylceramide mannosyltransferase catalytic subunit (CSG1, SUR1, K22721): budding yeast CSH1, SUR1

History:
  EC 2.4.1.370 created 2019

References:
  Beeler TJ et al. SUR1 (CSG1/BCL21), a gene necessary for growth of Saccharomyces cerevisiae in the presence of high Ca2+ concentrations at 37 degrees C, is required for mannosylation of inositolphosphorylceramide. Mol Gen Genet 255:570-9 (1997) PMID:9323360
  Dean N et al. The VRG4 gene is required for GDP-mannose transport into the lumen of the Golgi in the yeast, Saccharomyces cerevisiae. J Biol Chem 272:31908-14 (1997) PMID:9395539
  Uemura S et al. Csg1p and newly identified Csh1p function in mannosylinositol phosphorylceramide synthesis by interacting with Csg2p. J Biol Chem 278:45049-55 (2003) PMID:12954640
